Teneligliptin (INN)
KEGG drug D08616

Properties:
  Formula: C22H30N6OS
  Exact mass: 426.2202
  Mol weight: 426.58

Efficacy:
  Antidiabetic, Dipeptidyl peptidase-4 (DPP-4) inhibitor

Targets:
  DPP4 (CD26)

Pathways of the targets:
  Protein digestion and absorption (hsa04974)

Metabolism:
  Enzyme: CYP3A4, FMO1, FMO3

Interactions:
  CYP inhibition: CYP2D6, CYP3A4, FMO

Class:
  Antidiabetic agent
  DG02044  Hypoglycemic agent
  DG01601  DPP-4 inhibitor
  Metabolizing enzyme substrate
  DG01633  CYP3A/CYP3A4 substrate
  DG02913  CYP3A4 substrate
  DG03306  FMO substrate
  DG03191  FMO1 substrate
  DG02950  FMO3 substrate
  Metabolizing enzyme inhibitor
  DG01645  CYP2D6 inhibitor
  DG02852  CYP3A/CYP3A4 inhibitor
  DG01522  CYP3A4 inhibitor
  DG02951  FMO inhibitor

Classification:
  Anatomical Therapeutic Chemical (ATC) classification > A ALIMENTARY TRACT AND METABOLISM > A10 DRUGS USED IN DIABETES > A10B BLOOD GLUCOSE LOWERING DRUGS, EXCL. INSULINS > A10BH Dipeptidyl peptidase 4 (DPP-4) inhibitors > A10BH08 Teneligliptin
  Drug groups > Antidiabetic agent > DG02044  Hypoglycemic agent > DG01601  DPP-4 inhibitor > DG01283  Teneligliptin
  Drug groups > Metabolizing enzyme substrate > DG01633  CYP3A/CYP3A4 substrate > DG02913  CYP3A4 substrate > DG01283  Teneligliptin
  Drug groups > Metabolizing enzyme substrate > DG03306  FMO substrate > DG03191  FMO1 substrate > DG01283  Teneligliptin
  Drug groups > Metabolizing enzyme substrate > DG03306  FMO substrate > DG02950  FMO3 substrate > DG01283  Teneligliptin
  Drug groups > Metabolizing enzyme inhibitor > DG01645  CYP2D6 inhibitor > DG01283  Teneligliptin
  Drug groups > Metabolizing enzyme inhibitor > DG02852  CYP3A/CYP3A4 inhibitor > DG01522  CYP3A4 inhibitor > DG01283  Teneligliptin
  Drug groups > Metabolizing enzyme inhibitor > DG02951  FMO inhibitor > DG01283  Teneligliptin
  Target-based classification of drugs > Peptidases and inhibitors > Serine peptidases > Prolyl oligopeptidase family > DPP4 (CD26)
  Drug metabolizing enzymes and transporters [br08309.html] > Drug metabolizing enzymes

Comment:
  ATC code: A10BH08
  Chemical structure group: DG01283
  Product (DG01283): D09756<JP>
  Product (mixture): D10897<JP>

Cross-references:
  CAS: 760937-92-6
  PubChem: 96025300
  PDB-CCD: M51[PDBj]
  LigandBox: D08616
